Relations of Homo sapiens DOCK10 in Comparative Toxicogenomics Database, through Pathway Commons
Gene-to-gene relations here were derived automatically, often by joining two papers through a shared chemical. They need not mean that one gene acts on the other.

DOCK10 has its expression controlled by PPARA [PMID 19710929]; TGFB1 [PMID 30165855].
DOCK10 has its state changed by AQP7 [PMID 11972053, 32406909]; AQP9 [PMID 11972053, 19341753, 32406909]; AS3MT [PMID 28537708, 32406909]; CTSL [PMID 23968587, 32406909]; GSTO1 [PMID 16930657, 32406909]; PNP [PMID 12928150, 19248796, 32406909]; SLCO1B1 [PMID 16479312, 32406909].
DOCK10 is affected by (-)-epigallocatechin 3-gallate [PMID 22079256]; 17alpha-ethynylestradiol [PMID 18936297]; 17beta-estradiol [PMID 30165855]; 2-palmitoylglycerol [PMID 37199045]; CGP 52608 [PMID 28238834]; Delta(9)-tetrahydrocannabinol [PMID 29691375]; FR900359 [PMID 37730182]; FREE Fe [PMID 20368581]; Iron [PMID 20368581]; Mercury [PMID 16823088]; aflatoxin B1 [PMID 22100608, 30157460]; all-trans-retinoic acid [PMID 33167477]; aristolochic acid A [PMID 33212167]; arsenite(3-) [PMID 32406909]; belinostat [PMID 27188386]; benzo[a]pyrene [PMID 20064835, 27901495, 32234424, 34015484]; benzo[a]pyrene diol epoxide I [PMID 20382639]; benzo[e]pyrene [PMID 30157460]; bis(2-ethylhexyl) phthalate [PMID 31163220]; bisphenol A [PMID 29275510, 30951980, 31601247, 32145629, 35598803]; chromium(6+) [PMID 30690063]; cisplatin [PMID 27392435]; doxorubicin [PMID 29803840]; fulvestrant [PMID 31601247]; ivermectin [PMID 32959892].
DOCK10 is affected by methapyrilene [PMID 30157460]; methyl methanesulfonate [PMID 23649840, 26011545]; nickel atom [PMID 24768652, 25583101]; nickel sulfate [PMID 22714537]; pirinixic acid [PMID 19710929]; potassium chromate [PMID 22079256, 22714537]; quercetin [PMID 19207037]; sodium arsenite [PMID 22714537]; temozolomide [PMID 31758290]; valproic acid [PMID 25979313, 28001369]; zoledronic acid [PMID 24714768].
DOCK10 is in a complex with G3BP1; RORA.